Pip5k1a (MGI:MGI:107929)
GO-CAM causal activity model. Organism: Mus musculus.

Annotated activities:
- Pip5k1a has 1-phosphatidylinositol-4-phosphate 5-kinase activity; occurs in brain [genetic interaction: PMID 20622009]
- Pip5k1a has 1-phosphatidylinositol-4-phosphate 5-kinase activity [direct assay: PMID 8798574]
- Pip5k1a acts causally upstream of or within phosphatidylinositol biosynthetic process (occurs in brain) [genetic interaction: PMID 20622009]
- Pip5k1a acts causally upstream of or within phosphatidylinositol metabolic process [direct assay: PMID 8798574]
- Pip5k1a acts causally upstream of or within fibroblast migration (results in movement of fibroblast) [mutant phenotype: PMID 15870270]
- Pip5k1a has protein binding; input Pip5kl1 [physical interaction: PMID 14701839]
- Pip5k1a has protein binding; input Ajuba [physical interaction: PMID 15870270]
Other statements:
- Pip5k1a (located in cytosol (part of brain)) [direct assay: PMID 20622009]
- Pip5k1a (located in nucleus (part of fibroblast)) [direct assay: PMID 15870270]
- Pip5k1a (located in ruffle membrane (part of fibroblast)) [direct assay: PMID 15870270]